MNXR165699: dihydrolipoyl dehydrogenase

Reaction: N(6)-[(R)-lipoyl]-L-lysyl-[protein] + NADH = N(6)-[(R)-dihydrolipoyl]-L-lysyl-[protein] + NAD(+)
Not balanced or not checked.
EC numbers: 1.8.1.4 (dihydrolipoyl dehydrogenase)

The same reaction in each source database:
- Rhea 15045: N(6)-[(R)-dihydrolipoyl]-L-lysyl-[protein] + NAD(+) = N(6)-[(R)-lipoyl]-L-lysyl-[protein] + NADH + H(+)
